Tricarboxylic acid cycle in Pyrobaculum islandicum (strain DSM 4184 / JCM 9189 / GEO3)

Class: Carbohydrate metabolism

Sub-pathway: succinate from succinyl-CoA (ligase route)
Step 1 of 1: Succinate--CoA ligase [ADP-forming] subunit beta, gene sucC (Pisl_1026), UniProt A1RTB8, EC 6.2.1.5
  succinyl-CoA + ADP + phosphate => succinate + ATP + CoA [RHEA:17661]
  succinyl-CoA + GDP + phosphate => GTP + succinate + CoA [RHEA:22120]
  Cofactors: Mg(2+)
  Function: Succinyl-CoA synthetase functions in the citric acid cycle (TCA), coupling the hydrolysis of succinyl-CoA to the synthesis of either ATP or GTP and thus represents the only step of substrate-level phosphorylation in the TCA. The beta subunit provides nucleotide specificity of the enzyme and binds the substrate succinate, while the binding sites for coenzyme A and phosphate are found in the alpha subunit.
  Evidence for the pathway: by sequence model
